RHEA:71935: glycocholate(out) + 2 Na(+)(out) = glycocholate(in) + 2 Na(+)(in)

Left side:
- glycocholate (outside): CHEBI:29746; formula C26H42NO6, charge -1; SMILES C[C@H](CCC(=O)NCC(=O)[O-])[C@H]1CC[C@H]2[C@@H]3[C@H](O)C[C@@H]4C[C@H](O)CC[C@]4(C)[C@H]3C[C@H](O)[C@]12C
- 2 x Na(+) [sodium(1+)] (outside): CHEBI:29101; formula Na, charge 1; SMILES [Na+]
Right side:
- glycocholate (inside): CHEBI:29746; formula C26H42NO6, charge -1; SMILES C[C@H](CCC(=O)NCC(=O)[O-])[C@H]1CC[C@H]2[C@@H]3[C@H](O)C[C@@H]4C[C@H](O)CC[C@]4(C)[C@H]3C[C@H](O)[C@]12C
- 2 x Na(+) [sodium(1+)] (inside): CHEBI:29101; formula Na, charge 1; SMILES [Na+]
Reaction SMILES (left to right): [H][C@@]12C[C@H](O)CC[C@]1(C)[C@@]1([H])C[C@H](O)[C@@]3(C)[C@@]([H])(CC[C@]3([H])[C@H](C)CCC(=O)NCC(=O)[O-])[C@]1([H])[C@H](O)C2.[Na+].[Na+]>>[H][C@@]12C[C@H](O)CC[C@]1(C)[C@@]1([H])C[C@H](O)[C@@]3(C)[C@@]([H])(CC[C@]3([H])[C@H](C)CCC(=O)NCC(=O)[O-])[C@]1([H])[C@H](O)C2.[Na+].[Na+]
Status: approved, transport across a membrane, chemically balanced.

Enzymes curated in Swiss-Prot (8 proteins, 5 organisms):
- Oryctolagus cuniculus (Rabbit): SLC10A2, Ileal sodium/bile acid cotransporter (Q28727; experimental; PMID:10484607)
- Rattus norvegicus (Rat): Slc10a1, Hepatic sodium/bile acid cotransporter (P26435; experimental; PMID:9486191); Slc10a2, Ileal sodium/bile acid cotransporter (Q62633; by similarity)
- Cricetulus griseus (Chinese hamster) (Cricetulus barabensis griseus): SLC10A2, Ileal sodium/bile acid cotransporter (Q60414; by similarity)
- Homo sapiens (Human): SLC10A2, Ileal sodium/bile acid cotransporter (Q12908; by similarity); SLC10A1, Hepatic sodium/bile acid cotransporter (Q14973; by similarity)
- Mus musculus (Mouse): Slc10a1, Hepatic sodium/bile acid cotransporter (O08705; by similarity); Slc10a2, Ileal sodium/bile acid cotransporter (P70172; by similarity)

Literature: PMID:10484607, PMID:9486191
